Disease: Acute reversible leukoencephalopathy with increased urinary alpha-ketoglutarate
KEGG disease H02754
Category: Inherited metabolic disorder

Acute reversible leukoencephalopathy with increased urinary alpha-ketoglutarate (ARLIAK) is a very rare condition caused by mutations in SLC13A3. Patients exhibit a reversible leukoencephalopathy and urinary excretion alpha-ketoglutarate that was markedly increased and persisted over time. SLC13A3 encodes a plasma membrane cotransporter expressed in kidney, brain, liver, placenta, and eye.

[Genes]
* SLC13A3 (solute carrier family 13 member 3)

[Classification]
* Human diseases in ICD-11 classification > 05 Endocrine, nutritional or metabolic diseases > Metabolic disorders > Disorders of metabolite absorption or transport > 5C60  Disorders of amino acid absorption or transport

[Cross-references]
* ICD-11: 5C60.Y
* OMIM: 618384

[References]
* Dewulf JP et al. SLC13A3 variants cause acute reversible leukoencephalopathy and alpha-ketoglutarate accumulation. Ann Neurol 85:385-395 (2019) doi:10.1002/ana.25412
* Imbard A et al. Covid-19: Possible trigger of SLC13A3 reversible leukoencephalopathy relapse? Mol Genet Metab 136:83-84 (2022) doi:10.1016/j.ymgme.2022.04.007
* Kang Q et al. Case Report: Compound Heterozygous Variants of SLC13A3 Identified in a Chinese Patient With Acute Reversible Leukoencephalopathy and alpha-Ketoglutarate  Accumulation. Front Pediatr 9:801719 (2021) doi:10.3389/fped.2021.801719
